Complex: SNARE complex (Stx2, Snap25, Vamp2, Cplx2)
Species: Rattus norvegicus
Database: CORUM
Description: SNARE (N-ethylmaleimide-sensitive factor attachment protein receptor) complexes are responsible for membrane fusion in the secretory pathway.
Functions: vesicle fusion; synaptic vesicle transport; synaptic vesicle exocytosis
Cell line: brain
Purification: far western blotting
Reference: PMID 15975093

Subunits (4):
- Cplx2 (complexin 2): Complexin-2
- Snap25 (synaptosome associated protein 25): Synaptosomal-associated protein 25
- Stx2 (syntaxin 2): Syntaxin-2 
- Vamp2 (vesicle-associated membrane protein 2): Vesicle-associated membrane protein 2
